MNXR105788: Y+LAT2 Utilized transport

Reaction: L-threonine (MNXM142) [side 1] + Na(+) (MNXM27) [side 1] + L-tyrosine (MNXM76) [side 2] = L-threonine (MNXM142) [side 2] + Na(+) (MNXM27) [side 2] + L-tyrosine (MNXM76) [side 1]
Mass and charge balanced. Transport between compartments.
Compounds:
- L-threonine (MNXM142; chebi:57926), C4H9NO3, charge 0, SMILES C[C@@H](O)[C@H]([NH3+])C(=O)[O-]
- Na(+) (MNXM27; chebi:29101), Na, charge 1, SMILES [Na+]
- L-tyrosine (MNXM76; chebi:58315), C9H11NO3, charge 0, SMILES [NH3+][C@@H](CC1=CC=C(O)C=C1)C(=O)[O-]

The same reaction in each source database:
- BiGG r1874 (Y+LAT2 Utilized transport): Sodium [cytosol] + L-Threonine [cytosol] + L-Tyrosine [extracellular] = L-Tyrosine [cytosol] + Sodium [extracellular] + L-Threonine [extracellular]
- VMH r1874: Sodium [extracellular] + L-threonine [extracellular] + L-tyrosine [cytosol] => Sodium [cytosol] + L-threonine [cytosol] + L-tyrosine [extracellular]
